2,3,3',4,4',5-hexachlorobiphenyl
Cavia porcellus, Comparative Toxicogenomics Database, MeSH C087667

2,3,3',4,4',5-hexachlorobiphenyl results in increased activity of protein:
- AHR (PMID 25654323)
